Increase, Cytotoxicity (hepatocytes) leads to Abnormal lipid metabolism
Key event relationship 3831, AOP-Wiki
Upstream event: Increase, Cytotoxicity (hepatocytes)
Downstream event: Abnormal lipid metabolism

Part of:
- Binding and activation of AhR/PPARγ lead to lipid metabolism disorders (AOP 646)